SynGO synapse annotation of GPER1
GO-CAM causal activity model. Organism: Macaca mulatta.
Rationale: Fig.3: "Densities of GPER1 immunogold particles in the presynaptic and postsynaptic compartments" Fig.4: "Subcellular synaptic distribution of GPER1 immunogold particles" - "GPER1 was also highly enriched in the plasmalemmal domains of both terminals and spines, as well as in the cytoplasmic and synaptic (comprised of both the PSD and bordering perisynaptic region) domains of spines. " Discussion: "The localization of GPER1 to dendritic spines, and to axon terminals where it was markedly abundant, is consistent with studies in rodent forebrain (Akama et al. 2013; Almey et al. 2014; Waters et al. 2015). Within these compartments, GPER1 was distributed to the plasmalemmal and cytoplasmic domains; to the postsynaptic density and its subjacent subsynaptic zone; and, to the active zone and presynaptic mitochondria. Many cytoplasmic GPER1 gold particles were associated with membranous structures, such as synaptic vesicles in the axon terminals and the spine apparatus postsynaptically. Such highly diversified subcellular localizations suggest that GPER1 mediates the complex activities of estrogen within the synapse, as well as other spine and terminal domains." - Based on the known transmembrane topology of the protein, the "integral component of ... membrane" term was chosen.. Experimental description: - "Thirteen young adult (mean ± SEM, 10.37 ± 0.65 years old) and 13 aged (mean ± SEM, 24.99 ± 0.70 years old) female rhesus monkeys (Macaca mulatta) "

Annotated activities:
1. activity of GPER1 [electron microscopy, immunodetection assay: PMID 26941383]
   occurs in: presynaptic membrane (part of glutamatergic synapse (part of neocortex)) [PMID 26941383]

Gene products: GPER1